Target: FARSA
Organism: Homo sapiens
Identifier: Q9Y285
Protein name: Phenylalanine--tRNA ligase alpha subunit

Regulation collected from pathway and interaction resources:
1. Signalling regulators without a cited paper, each acts on FARSA: ATR [HPRD, PhosphoSite, iPTMnet]
2. AR (Androgen receptor) regulates transcription of FARSA [HTRIdb; PMID 20610535]
3. Phosphorylation at Ser301 by ATR [HPRD, PhosphoSite]
4. Binding partners, no direction known: FARSB [DIP, HINT, HuRI, IntAct; PMID 20223217, 33961781, 28514442, 32296183]; HNRNPR [HPRD, SPIKE; PMID 16169070]

Intercellular roles and location: intracellular